Ortholog: L-arginine:L-lysine amidinotransferase
KEGG ortholog K28797
Symbol: amtA
EC: 2.1.4.3
